Exploring the Therapeutic Mechanisms of Huzhang–Shanzha Herb Pair against Coronary Heart Disease by Network Pharmacology and Molecular Docking
Exploring the Therapeutic Mechanisms of Huzhang–Shanzha Herb Pair against Coronary Heart Disease by Network Pharmacology and Molecular Docking. Dan Li, et al. Evid Based Complement Alternat Med. 2021;2021:5569666. PMC8651359, F7

Signalling pathway in CHD.

Candidate Homo sapiens genes, from OCR of the figure and alias matching: DES, MAL, TES, FEV, GAN, SRI, TRO, TRA, KY, NEDE
